Peptidoglycan biosynthesis in Helicobacter hepaticus (strain ATCC 51449 / 3B1)

Class: Cell wall biogenesis

Member: D-alanine--D-alanine ligase, gene ddl (HH_0131), UniProt Q7VJW2, EC 6.3.2.4
  2 D-alanine + ATP = D-alanyl-D-alanine + ADP + phosphate + H(+) [RHEA:11224]
  Cofactors: Mg(2+), Mn(2+)
  Location: Cytoplasm
  Evidence for the pathway: by sequence model
Member: Phospho-N-acetylmuramoyl-pentapeptide-transferase, gene mraY (HH_1168), UniProt Q7VGZ9, EC 2.7.8.13
  UDP-N-acetyl-alpha-D-muramoyl-L-alanyl-gamma-D-glutamyl-meso-2,6-diaminopimeloyl-D-alanyl-D-alanine + di-trans,octa-cis-undecaprenyl phosphate = di-trans,octa-cis-undecaprenyl diphospho-N-acetyl-alpha-D-muramoyl-L-alanyl-D-glutamyl-meso-2,6-diaminopimeloyl-D-alanyl-D-alanine + UMP [RHEA:28386]
  Cofactors: Mg(2+)
  Location: Cell inner membrane; Multi-pass membrane protein
  Function: Catalyzes the initial step of the lipid cycle reactions in the biosynthesis of the cell wall peptidoglycan: transfers peptidoglycan precursor phospho-MurNAc-pentapeptide from UDP-MurNAc-pentapeptide onto the lipid carrier undecaprenyl phosphate, yielding undecaprenyl-pyrophosphoryl-MurNAc-pentapeptide, known as lipid I.
  Evidence for the pathway: by sequence model
Member: UDP-N-acetylglucosamine 1-carboxyvinyltransferase, gene murA (HH_0576), UniProt Q7VIM8, EC 2.5.1.7
  phosphoenolpyruvate + UDP-N-acetyl-alpha-D-glucosamine = UDP-N-acetyl-3-O-(1-carboxyvinyl)-alpha-D-glucosamine + phosphate [RHEA:18681]
  Location: Cytoplasm
  Evidence for the pathway: by sequence model
Member: UDP-N-acetylenolpyruvoylglucosamine reductase, gene murB (HH_0439), UniProt Q7VJ12, EC 1.3.1.98
  UDP-N-acetyl-alpha-D-muramate + NADP(+) = UDP-N-acetyl-3-O-(1-carboxyvinyl)-alpha-D-glucosamine + NADPH + H(+) [RHEA:12248]
  Cofactors: FAD
  Location: Cytoplasm
  Evidence for the pathway: by sequence model
Member: UDP-N-acetylmuramoyl-L-alanyl-D-glutamate--2,6-diaminopimelate ligase, gene murE (HH_1865), UniProt Q7VF14, EC 6.3.2.13
  UDP-N-acetyl-alpha-D-muramoyl-L-alanyl-D-glutamate + meso-2,6-diaminopimelate + ATP = UDP-N-acetyl-alpha-D-muramoyl-L-alanyl-gamma-D-glutamyl-meso-2,6-diaminopimelate + ADP + phosphate + H(+) [RHEA:23676]
  Cofactors: Mg(2+)
  Location: Cytoplasm
  Evidence for the pathway: by sequence model
Member: UDP-N-acetylglucosamine--N-acetylmuramyl-(pentapeptide) pyrophosphoryl-undecaprenol N-acetylglucosamine transferase, gene murG (HH_0927), UniProt Q7U322, EC 2.4.1.227
  di-trans,octa-cis-undecaprenyl diphospho-N-acetyl-alpha-D-muramoyl-L-alanyl-D-glutamyl-meso-2,6-diaminopimeloyl-D-alanyl-D-alanine + UDP-N-acetyl-alpha-D-glucosamine = di-trans,octa-cis-undecaprenyl diphospho-[N-acetyl-alpha-D-glucosaminyl-(1->4)]-N-acetyl-alpha-D-muramoyl-L-alanyl-D-glutamyl-meso-2,6-diaminopimeloyl-D-alanyl-D-alanine + UDP + H(+) [RHEA:31227]
  Location: Cell inner membrane; Peripheral membrane protein; Cytoplasmic side
  Function: Cell wall formation. Catalyzes the transfer of a GlcNAc subunit on undecaprenyl-pyrophosphoryl-MurNAc-pentapeptide (lipid intermediate I) to form undecaprenyl-pyrophosphoryl-MurNAc-(pentapeptide)GlcNAc (lipid intermediate II).
  Evidence for the pathway: by sequence model
